MNXR197738: Glucose-6-phosphate isomerase

Reaction: beta-D-fructose 6-phosphate (MNXM1107898) = D-glucose 6-phosphate (MNXM1364111)
Mass and charge balanced.
EC numbers: 5.3.1.9 (glucose-6-phosphate isomerase)

The same reaction in each source database:
- BiGG PGI (Glucose-6-phosphate isomerase): D-Fructose 6-phosphate = D-Glucose 6-phosphate
- BiGG PGI_h (Glucose-6-phosphate isomerase, chloroplast): D-Fructose 6-phosphate = D-Glucose 6-phosphate
- KEGG R00771 (D-glucose-6-phosphate aldose-ketose-isomerase): D-Glucose 6-phosphate <=> D-Fructose 6-phosphate
- ModelSEED rxn00558 (D-glucose-6-phosphate aldose-ketose-isomerase; D-Glucose-6-phosphate ketol-isomerase; R00771; glucose-6-phosphate isomerase; glucose-6-phosphateisomerase): D-glucose-6-phosphate = D-fructose-6-phosphate
- ModelSEED rxn33838 (Glucose 6 Phosphate Isomerase; JM_Cre_3): D-glucose-6-phosphate = beta-D-Fructose 6-phosphate
- ModelSEED rxn34259 (glucose-6-phosphate isomerase; D-Glucose-6-phosphate ketol-isomerase; D-glucose-6-phosphate aldose-ketose-isomerase; R_PGIh; glucose-6-phosphateisomerase): D-glucose-6-phosphate = D-fructose-6-phosphate
- ModelSEED rxn37760 (RXN-13720.c; Glucose 6 Phosphate Isomerase): D-glucose-6-phosphate = beta-D-Fructose 6-phosphate
